# Putative amino-acid ABC transporter permease protein yhdX (yhdX, b3269, UniProt P45767)

Organism: Escherichia coli K-12 MG1655
Location: Cell inner membrane; Multi-pass membrane protein (Potential)
General function: Involved in transporter activity
Specific function: Probably part of the binding-protein-dependent transport system ydhWXYZ for an amino acid; probably responsible for the translocation of the substrate across the membrane

## Gene Ontology
Component: cell part; integral to membrane; intrinsic to membrane; membrane; membrane part
Function: transporter activity
Process: establishment of localization; transport

## References
PMID 9278503, PMID 16738553, PMID 16397293